Pathway: L-histidine biosynthesis
Organism: Cyanothece sp. (strain PCC 7425 / ATCC 29141)

Class: Amino-acid biosynthesis

Sub-pathway: L-histidine from 5-phospho-alpha-D-ribose 1-diphosphate
Step 1 of 9: ATP phosphoribosyltransferase, gene hisG (Cyan7425_3496), UniProt B8HQZ8, EC 2.4.2.17
  1-(5-phospho-beta-D-ribosyl)-ATP + diphosphate = 5-phospho-alpha-D-ribose 1-diphosphate + ATP [RHEA:18473]
  Location: Cytoplasm
  Function: Catalyzes the condensation of ATP and 5-phosphoribose 1-diphosphate to form N'-(5'-phosphoribosyl)-ATP (PR-ATP). Has a crucial role in the pathway because the rate of histidine biosynthesis seems to be controlled primarily by regulation of HisG enzymatic activity.
  Evidence for the pathway: by sequence model
Step 1 of 9: ATP phosphoribosyltransferase regulatory subunit, gene hisZ (Cyan7425_3900), UniProt B8HUL5
  Location: Cytoplasm
  Function: Required for the first step of histidine biosynthesis. May allow the feedback regulation of ATP phosphoribosyltransferase activity by histidine.
  Evidence for the pathway: by sequence model
Step 4 of 9: 1-(5-phosphoribosyl)-5-[(5-phosphoribosylamino)methylideneamino] imidazole-4-carboxamide isomerase, gene hisA (Cyan7425_2496), UniProt B8HY50, EC 5.3.1.16
  1-(5-phospho-beta-D-ribosyl)-5-[(5-phospho-beta-D-ribosylamino)methylideneamino]imidazole-4-carboxamide = 5-[(5-phospho-1-deoxy-D-ribulos-1-ylimino)methylamino]-1-(5-phospho-beta-D-ribosyl)imidazole-4-carboxamide [RHEA:15469]
  Location: Cytoplasm
  Evidence for the pathway: by sequence model
Step 5 of 9: Imidazole glycerol phosphate synthase subunit HisH, gene hisH (Cyan7425_3947), UniProt B8HUR1, EC 4.3.2.10, 3.5.1.2
  5-[(5-phospho-1-deoxy-D-ribulos-1-ylimino)methylamino]-1-(5-phospho-beta-D-ribosyl)imidazole-4-carboxamide + L-glutamine = D-erythro-1-(imidazol-4-yl)glycerol 3-phosphate + 5-amino-1-(5-phospho-beta-D-ribosyl)imidazole-4-carboxamide + L-glutamate + H(+) [RHEA:24793]
  L-glutamine + H2O = L-glutamate + NH4(+) [RHEA:15889]
  Location: Cytoplasm
  Evidence for the pathway: by sequence model
Step 7 of 9: Histidinol-phosphate aminotransferase, gene hisC (Cyan7425_2316), UniProt B8HW95, EC 2.6.1.9
  L-histidinol phosphate + 2-oxoglutarate = 3-(imidazol-4-yl)-2-oxopropyl phosphate + L-glutamate [RHEA:23744]
  Cofactors: pyridoxal 5'-phosphate
  Evidence for the pathway: by sequence model
